Pathway: coenzyme A biosynthesis
Organism: Dehalococcoides mccartyi (strain ATCC BAA-2100 / JCM 16839 / KCTC 5957 / BAV1)

Class: Cofactor biosynthesis

Sub-pathway: CoA from (R)-pantothenate
Step 1 of 5: Type III pantothenate kinase, gene coaX (DehaBAV1_0405), UniProt A5FS34, EC 2.7.1.33
  (R)-pantothenate + ATP = (R)-4'-phosphopantothenate + ADP + H(+) [RHEA:16373]
  Cofactors: NH4(+), K(+)
  Location: Cytoplasm
  Evidence for the pathway: by sequence model
Step 4 of 5: Phosphopantetheine adenylyltransferase, gene coaD (DehaBAV1_0163), UniProt A5FSN4, EC 2.7.7.3
  (R)-4'-phosphopantetheine + ATP + H(+) = 3'-dephospho-CoA + diphosphate [RHEA:19801]
  Cofactors: Mg(2+)
  Location: Cytoplasm
  Evidence for the pathway: by sequence model
